Sfpq: innate immunity interactions
Curated in InnateDB. Organism: Mus musculus.

Eed physically associates with Sfpq (physical association). coimmunoprecipitation, stem cell, embryo, PMID 24457600